# Pentose phosphate pathway (Pentose phosphate cycle)
KEGG module M00004
Class: Pathway modules > Carbohydrate metabolism > Central carbohydrate metabolism

[Reaction steps]
(1) beta-D-Glucose 6-phosphate => D-Glucono-1,5-lactone 6-phosphate. beta-D-Glucose 6-phosphate + NADP+ <=> D-Glucono-1,5-lactone 6-phosphate + NADPH + H+ (R02736, EC 1.1.1.363, 1.1.1.49); catalysed by glucose-6-phosphate 1-dehydrogenase (G6PD, zwf, K00036), hexose-6-phosphate dehydrogenase (H6PD, K13937). Genes: human G6PD, H6PD; budding yeast ZWF1; Arabidopsis G6PD4, G6PD3, G6PD5, G6PD2, G6PD1, G6PD6; E. coli zwf. Alternatively: beta-D-Glucose 6-phosphate + NAD+ <=> D-Glucono-1,5-lactone 6-phosphate + NADH + H+ (R10907, EC 1.1.1.363, 1.1.1.388); catalysed by glucose-6-phosphate 1-dehydrogenase (G6PD, zwf, K00036), NAD+ dependent glucose-6-phosphate dehydrogenase (azf, K19243). Genes: human G6PD; budding yeast ZWF1; Arabidopsis G6PD4, G6PD3, G6PD5, G6PD2, G6PD1, G6PD6; E. coli zwf.
(2) D-Glucono-1,5-lactone 6-phosphate => 6-Phospho-D-gluconate. D-Glucono-1,5-lactone 6-phosphate + H2O <=> 6-Phospho-D-gluconate (R02035, EC 3.1.1.31); catalysed by 6-phosphogluconolactonase (PGLS, pgl, K01057), 6-phosphogluconolactonase (pgl, K07404), hexose-6-phosphate dehydrogenase (H6PD, K13937). Genes: human PGLS, H6PD; budding yeast SOL2, SOL4, SOL3, SOL1; Arabidopsis PGL1, PGL2, EMB2024, PGL4, PGL5; E. coli pgl.
(3) 6-Phospho-D-gluconate => D-Ribulose 5-phosphate. 6-Phospho-D-gluconate + NADP+ <=> D-Ribulose 5-phosphate + CO2 + NADPH + H+ (R01528, EC 1.1.1.351, 1.1.1.44); catalysed by 6-phosphogluconate dehydrogenase (PGD, gnd, K00033). Genes: human PGD; budding yeast GND2, GND1; Arabidopsis AT1G64190, AT3G02360, AT5G41670; E. coli gnd. Alternatively: 6-Phospho-D-gluconate + NAD+ <=> D-Ribulose 5-phosphate + CO2 + NADH + H+ (R10221, EC 1.1.1.343, 1.1.1.351); catalysed by 6-phosphogluconate dehydrogenase (PGD, gnd, K00033). Genes: human PGD; budding yeast GND2, GND1; Arabidopsis AT1G64190, AT3G02360, AT5G41670; E. coli gnd.
(4) D-Ribulose 5-phosphate => D-Xylulose 5-phosphate. D-Ribulose 5-phosphate <=> D-Xylulose 5-phosphate (R01529, EC 5.1.3.1); catalysed by ribulose-phosphate 3-epimerase (rpe, RPE, K01783). Genes: human RPE, RPEL1; budding yeast RPE1; Arabidopsis AT1G63290, AT3G01850, RPE; E. coli rpe.
(5) From the product of step 3: D-Ribulose 5-phosphate => D-Ribose 5-phosphate. D-Ribose 5-phosphate <=> D-Ribulose 5-phosphate (R01056, EC 5.3.1.6); catalysed by ribose 5-phosphate isomerase A (rpiA, K01807), ribose 5-phosphate isomerase B (rpiB, K01808). Genes: human 101060545, RPIA; budding yeast RKI1; Arabidopsis RSW10, RPI2, EMB3119, AT5G44520; E. coli rpiA, rpiB.
(6) D-Ribose 5-phosphate + D-Xylulose 5-phosphate => Sedoheptulose 7-phosphate + D-Glyceraldehyde 3-phosphate. Sedoheptulose 7-phosphate + D-Glyceraldehyde 3-phosphate <=> D-Ribose 5-phosphate + D-Xylulose 5-phosphate (R01641, EC 2.2.1.1); catalysed by transketolase (tktA, tktB, K00615). Genes: human TKT, TKTL1, TKTL2; budding yeast TKL2, TKL1; Arabidopsis AT2G45290, AT3G60750; E. coli tktB, tktA.
(7) Sedoheptulose 7-phosphate + D-Glyceraldehyde 3-phosphate => D-Erythrose 4-phosphate + D-Fructose 6-phosphate. Sedoheptulose 7-phosphate + D-Glyceraldehyde 3-phosphate <=> D-Erythrose 4-phosphate + D-Fructose 6-phosphate (R08575, EC 2.2.1.2); catalysed by transaldolase (TALDO1, talB, K00616), transaldolase / glucose-6-phosphate isomerase (tal-pgi, K13810). Genes: human TALDO1; budding yeast NQM1, TAL1; Arabidopsis AT1G12230, TRA2; E. coli talB, talA.
(8) D-Erythrose 4-phosphate + D-Xylulose 5-phosphate => D-Fructose 6-phosphate + D-Glyceraldehyde 3-phosphate. D-Fructose 6-phosphate + D-Glyceraldehyde 3-phosphate <=> D-Erythrose 4-phosphate + D-Xylulose 5-phosphate (R01067, EC 2.2.1.1); catalysed by transketolase (tktA, tktB, K00615). Genes: human TKT, TKTL1, TKTL2; budding yeast TKL2, TKL1; Arabidopsis AT2G45290, AT3G60750; E. coli tktB, tktA.
(9) D-Fructose 6-phosphate => alpha-D-Glucose 6-phosphate. alpha-D-Glucose 6-phosphate <=> D-Fructose 6-phosphate (R13199, EC 5.3.1.9); catalysed by glucose-6-phosphate isomerase (GPI, pgi, K01810), glucose-6-phosphate isomerase, archaeal (pgi1, K06859), transaldolase / glucose-6-phosphate isomerase (tal-pgi, K13810), glucose/mannose-6-phosphate isomerase (pgi-pmi, K15916). Genes: human GPI; budding yeast PGI1; Arabidopsis PGI1, AT5G42740; E. coli pgi.
(10) alpha-D-Glucose 6-phosphate => beta-D-Glucose 6-phosphate. alpha-D-Glucose 6-phosphate <=> beta-D-Glucose 6-phosphate (R02739, EC 5.1.3.15, 5.3.1.9); catalysed by glucose-6-phosphate isomerase (GPI, pgi, K01810), glucose-6-phosphate isomerase, archaeal (pgi1, K06859), transaldolase / glucose-6-phosphate isomerase (tal-pgi, K13810), glucose/mannose-6-phosphate isomerase (pgi-pmi, K15916). Genes: human GPI; budding yeast PGI1; Arabidopsis PGI1, AT5G42740; E. coli pgi.

[Required orthologs, block by block]
(1) hexose-6-phosphate dehydrogenase (H6PD, K13937) or [[glucose-6-phosphate 1-dehydrogenase (G6PD, zwf, K00036) or NAD+ dependent glucose-6-phosphate dehydrogenase (azf, K19243)], then [6-phosphogluconolactonase (PGLS, pgl, K01057) or 6-phosphogluconolactonase (pgl, K07404)]]
(2) 6-phosphogluconate dehydrogenase (PGD, gnd, K00033)
(3) ribulose-phosphate 3-epimerase (rpe, RPE, K01783)
(4) ribose 5-phosphate isomerase A (rpiA, K01807) or ribose 5-phosphate isomerase B (rpiB, K01808)
(5) transketolase (tktA, tktB, K00615)
(6) [transaldolase (TALDO1, talB, K00616), then [glucose-6-phosphate isomerase (GPI, pgi, K01810) or glucose-6-phosphate isomerase, archaeal (pgi1, K06859) or glucose/mannose-6-phosphate isomerase (pgi-pmi, K15916)]] or transaldolase / glucose-6-phosphate isomerase (tal-pgi, K13810)

[Logical definition]
(K13937,((K00036,K19243) (K01057,K07404))) K00033 K01783 (K01807,K01808) K00615 ((K00616 (K01810,K06859,K15916)),K13810)

[Pathways]
Pentose phosphate pathway (map00030)
Metabolic pathways (map01100)
Microbial metabolism in diverse environments (map01120)
Carbon metabolism (map01200)
